# Blonanserin (JAN/INN)
KEGG drug D01176
Also called: AD 5423

[Properties]
Formula: C23H30FN3
Exact mass: 367.2424
Mol weight: 367.50

[Efficacy]
Antipsychotic

[Targets]
HTR2A
DRD2
DRD3

[Pathways of the targets]
Neuroactive ligand-receptor interaction (hsa04080)
Serotonergic synapse (hsa04726)
Dopaminergic synapse (hsa04728)

[Metabolism]
Enzyme: CYP3A4

[Class]
Neuropsychiatric agent
DG01478  Dopamine antagonist
DG03200  Antipsychotic agent
DG03064  Atypical antipsychotic
Metabolizing enzyme substrate
DG01633  CYP3A/CYP3A4 substrate
DG02913  CYP3A4 substrate

[Classification]
Therapeutic category of drugs in Japan > 1  Agents affecting nervous system and sensory organs > 11  Agents affecting central nervous system > 117  Psychotropics > 1179  Others
Drug groups > Neuropsychiatric agent > DG01478  Dopamine antagonist
Drug groups > Neuropsychiatric agent > DG03200  Antipsychotic agent > DG03064  Atypical antipsychotic
Drug groups > Metabolizing enzyme substrate > DG01633  CYP3A/CYP3A4 substrate > DG02913  CYP3A4 substrate
Target-based classification of drugs > G Protein-coupled receptors > Rhodopsin family > Dopamine > DRD2
Target-based classification of drugs > G Protein-coupled receptors > Rhodopsin family > Dopamine > DRD3
Target-based classification of drugs > G Protein-coupled receptors > Rhodopsin family > Serotonin > HTR2A
New drug approvals in Japan [br08318.html] > Drugs with new active ingredients
New drug approvals in the USA, Europe and Japan [br08328.html] > Approval dates by FDA, EMA and PMDA
Drug metabolizing enzymes and transporters [br08309.html] > Drug metabolizing enzymes

[Comment]
Therapeutic category: 1179
Product: D01176<JP>

[Cross-references]
CAS: 132810-10-7
PubChem: 7848239
LigandBox: D01176
